S1P4 pathway
Source: NCI Pathway Interaction Database, through Pathway Commons. Organism: Homo sapiens.
Genes (14): CDC42, GNA12, GNA13, GNAI1, GNAI2, GNAI3, GNAO1, GNAZ, MAPK1, MAPK3, PLCG1, RHOA, S1PR4, S1PR5
Small molecules (3): Ca ++; GTP; sphingosine 1-phosphate
The pairs below are inferred automatically from reactions and complexes. Any citations are for those, not for the pair itself.

Relations between its molecules:
- Ca ++ affects MAPK1, MAPK3 [PMID 1330321, 7898932, 7992057, 8223433, 8226933, 8248196 and 72 more].
- GTP affects MAPK1, MAPK3 [PMID 1330321, 7898932, 7992057, 8223433, 8226933, 8248196 and 68 more].
- sphingosine 1-phosphate affects CDC42 [PMID 12875654]; GNA12, GNA13, GNAI1, GNAI2, GNAI3, GNAO1, GNAZ, S1PR4, S1PR5; MAPK1, MAPK3 [PMID 1330321, 7898932, 7992057, 8223433, 8226933, 8248196 and 71 more]; PLCG1 [PMID 7513258, 9299537, 9681449, 10734310, 12761884]; RHOA [PMID 9831565, 9854026, 11094076, 11150298, 12588974, 12689593 and 9 more].
- GNA12 changes the state of RHOA [PMID 9854026, 10364236, 10766830, 11094076, 12446789, 12588974 and 5 more].
- GNA13 changes the state of RHOA [PMID 7479768, 7721814, 7753201, 8276860, 8643598, 8810315 and 91 more].
- Each of GNAI1, GNAI2, GNAI3, GNAO1, GNAZ changes the state of CDC42 [PMID 12875654]; MAPK1, MAPK3 [PMID 1330321, 1883394, 7898932, 7992057, 8125934, 8223433 and 84 more]; PLCG1 [PMID 7513258, 9299537, 9681449, 10734310, 12761884].
- RHOA changes the state of MAPK1, MAPK3 [PMID 1330321, 7898932, 7992057, 8223433, 8226933, 8248196 and 70 more].
- S1PR4 changes the state of CDC42 [PMID 12875654]; PLCG1 [PMID 7513258, 9299537, 9681449, 10734310, 12761884]; RHOA [PMID 9854026, 11094076, 12588974, 12761884, 15240112, 16540666].
- Each of GNAI1, GNAI2, GNAI3, GNAO1, GNAZ, RHOA, S1PR4 controls phosphorylation of MAPK1, MAPK3 [PMID 1330321, 7898932, 7992057, 8223433, 8226933, 8248196 and 68 more].
- Found in complexes with one another: GNA12, GNA13, S1PR4.
- Found in complexes with one another: GNAI1, S1PR4.
- Found in complexes with one another: GNAI2, S1PR4.
- Found in complexes with one another: GNAI3, S1PR4.
- Found in complexes with one another: GNAO1, S1PR4.
- Found in complexes with one another: GNAZ, S1PR4.
- Found in complexes with one another: GNA12, S1PR5.
- Found in complexes with one another: GNAI1, S1PR5.
- Found in complexes with one another: GNAI2, S1PR5.
- Found in complexes with one another: GNAI3, S1PR5.
- Found in complexes with one another: GNAO1, S1PR5.
- Found in complexes with one another: GNAZ, S1PR5.